p53-regulated apoptosis-inducing protein 1
KEGG ortholog K13773
Symbol: TP53AIP1

Pathways
p53 signaling pathway (map04115)
Apoptosis (map04210)

Genes in model organisms
Homo sapiens (human): TP53AIP1

References
Oda K et al. p53AIP1, a potential mediator of p53-dependent apoptosis, and its regulation by Ser-46-phosphorylated p53. Cell 102:849-62 (2000) doi:10.1016/S0092-8674(00)00073-8
